superpathway of butirocin biosynthesis

Organisms with evidence: Niallia circulans, Streptomyces fradiae, Streptomyces kanamyceticus, Streptoalloteichus tenebrarius
Source: MetaCyc
The source copy stores no step order; order and directions below are inferred from shared metabolites.

Identifier: PWY-7020
Pathway class: Antibiotic Biosynthesis
Sub-pathways: ribostamycin biosynthesis; butirosin biosynthesis; paromamine biosynthesis II
Expected taxonomic range: Bacteria

Reaction steps:
1. D-glucopyranose 6-phosphate => 2-deoxy-L-scyllo-inosose + phosphate (EC 4.2.3.124; RXN-13116)
   enzyme: 2-deoxy-scyllo-inosose synthase [Bacillus circulans], encoded by btrC (Q9S5E2); cofactors: NAD+, Co2+
   enzyme: 2-deoxy-scyllo-inosose synthase [Streptomyces fradiae], encoded by neoC (Q53U19); cofactors: NADH, Co2+
   enzyme: 2-deoxy-scyllo-inosose synthase [Streptomyces kanamyceticus], encoded by kanC (Q6L738); cofactors: NAD+, Co2+
2. L-glutamine + 2-deoxy-L-scyllo-inosose <=> 2-oxoglutaramate + 2-deoxy-scyllo-inosamine (EC 2.6.1.100; RXN-13117)
   enzyme: L-glutamine:2-deoxy-scyllo-inosose aminotransferase [Streptomyces kanamyceticus], encoded by kanB (Q6L739)
   enzyme: L-glutamine:2-deoxy-scyllo-inosose aminotransferase [Bacillus circulans], encoded by btrR (Q8G8Y2); cofactors: pyridoxal 5'-phosphate
   enzyme: L-glutamine:2-deoxy-scyllo-inosose aminotransferase [Streptomyces fradiae], encoded by neoB (Q53U20); cofactors: pyridoxal 5'-phosphate
3. S-adenosyl-L-methionine + 2-deoxy-scyllo-inosamine => 3-amino-2,3-dideoxy-scyllo-inosose + 5'-deoxyadenosine + L-methionine + H+ (EC 1.1.99.38; RXN-13221)
   enzyme: 2-deoxy-scyllo-inosamine dehydrogenase [Bacillus circulans], encoded by btrN (Q8G907); cofactors: a [4Fe-4S] iron-sulfur cluster
4. L-glutamine + 3-amino-2,3-dideoxy-scyllo-inosose <=> 2-oxoglutaramate + 2-deoxystreptamine (EC 2.6.1.101; RXN-13119)
   enzyme: L-glutamine:5-amino-2,3,4-trihydroxycyclohexanone aminotransferase [Streptomyces kanamyceticus], encoded by kanB (Q6L739)
   enzyme: L-glutamine:5-amino-2,3,4-trihydroxycyclohexanone aminotransferase [Bacillus circulans], encoded by btrR (Q8G8Y2)
   enzyme: L-glutamine:5-amino-2,3,4-trihydroxycyclohexanone aminotransferase [Streptomyces fradiae], encoded by neoB (Q53U20); cofactors: pyridoxal 5'-phosphate
5. UDP-N-acetyl-α-D-glucosamine + 2-deoxystreptamine => H+ + 2'-N-acetylparomamine + UDP (EC 2.4.1.283; RXN-13122)
   enzyme: 2-deoxystreptamine N-acetyl-D-glucosaminyltransferase [Streptomyces fradiae], encoded by neoD (Q53U18)
   enzyme: 2-deoxystreptamine N-acetyl-D-glucosaminyltransferase [Bacillus circulans], encoded by btrM (Q4H4F8)
   enzyme: 2-deoxystreptamine N-acetyl-D-glucosaminyltransferase [Streptomyces kanamyceticus], encoded by kanF (Q65CC1)
6. 2'-N-acetylparomamine + H2O => paromamine + acetate (EC 3.5.1.112; RXN-13123)
   enzyme: 2'-N-acetylparomamine deacetylase [Streptomyces kanamyceticus], encoded by kanN (Q6L734)
   enzyme: 2'-N-acetylparomamine deacetylase [Bacillus circulans], encoded by btrD (Q4H4F3)
   enzyme: 2'-N-acetylparomamine deacetylase [Streptomyces fradiae], encoded by neoL (Q53U10)
7. paromamine + oxygen => 6'-dehydroparomamine + hydrogen peroxide (EC 1.1.3.43; RXN-13165)
   enzyme: paromamine 6'-oxidase [Bacillus circulans], encoded by btrQ (Q5K129)
   enzyme: paromamine 6'-oxidase [Streptoalloteichus tenebrarius], encoded by tacB (Q70IY0)
   enzyme: paromamine 6'-oxidase [Streptomyces fradiae], encoded by neoG (Q53U15); cofactors: FAD
   enzyme: paromamine 6'-oxidase [Streptomyces kanamyceticus], encoded by kanI (Q2MFV9)
8. 6'-dehydroparomamine + L-glutamate <=> neamine + 2-oxoglutarate (EC 2.6.1.93; RXN-13146)
   enzyme: glutamate--6'-dehydroparomanine aminotransferase [Streptomyces kanamyceticus], encoded by kacL (Q6L741); cofactors: pyridoxal 5'-phosphate
   enzyme: glutamate--6'-dehydroparomanine aminotransferase [Streptomyces fradiae], encoded by neoN (Q53U08); cofactors: pyridoxal 5'-phosphate
   enzyme: glutamate--6'-dehydroparomanine aminotransferase [Bacillus circulans], encoded by btrB (Q4H4F5)
9. neamine + 5-phospho-α-D-ribose 1-diphosphate => 5''-phosphoribostamycin + diphosphate (EC 2.4.2.49; RXN-13203)
   enzyme: neamine phosphoribosyltransferase [Bacillus circulans], encoded by btrL (Q4H4F7); cofactors: Mg2+
   enzyme: neamine phosphoribosyltransferase, gene not recorded
   enzyme: neamine phosphoribosyltransferase [Streptomyces fradiae], encoded by neoM (Q2MFF9)
10. 5''-phosphoribostamycin + H2O => ribostamycin + phosphate (EC 3.1.3.88; RXN-13204)
   enzyme: 5''-phosphoribostamycin phosphatase [Streptomyces fradiae], encoded by neoI (Q53U13)
   enzyme: 5''-phosphoribostamycin phosphatase [Bacillus circulans], encoded by btrP (Q4H4E4)
11. a BtrI [glutamyl-carrier protein] + L-glutamate + ATP => an L-glutamyl-[BtrI L-glutamyl-carrier protein] + ADP + phosphate (EC 6.2.1.39; RXN-13213)
   enzyme: [BtrI acyl-carrier protein]--L-glutamate ligase [Bacillus circulans], encoded by btrJ (Q4H4E7); cofactors: Mg2+; activated by Mn2+
   follows step 15
12. an L-glutamyl-[BtrI L-glutamyl-carrier protein] + H+ => a 4-amino butanoyl-[BtrI L-glutamyl-carrier protein] + CO2 (EC 4.1.1.95; RXN-13214)
   enzyme: L-glutamyl-[BtrI acyl-carrier protein] decarboxylase [Bacillus circulans], encoded by btrK (Q2L4H3); cofactors: pyridoxal 5'-phosphate
13. a 4-amino butanoyl-[BtrI L-glutamyl-carrier protein] + L-glutamate + ATP => a 4-(γ-L-glutamylamino)butanoyl-[BtrI L-glutamyl-carrier protein] + ADP + phosphate + H+ (EC 6.2.1.39; RXN-13215)
   enzyme: 4-amino butanoyl-[BtrI acyl-carrier protein]--L-glutamate ligase [Bacillus circulans], encoded by btrJ (Q4H4E7); cofactors: Mg2+; activated by Mn2+
14. a 4-(γ-L-glutamylamino)butanoyl-[BtrI L-glutamyl-carrier protein] + oxygen + FMNH2 => a 4-(γ-L-glutamylamino)-(S)-2-hydroxy-butanoyl-[BtrI L-glutamyl-carrier protein] + H2O + FMN + H+ (EC 1.14.14.13; RXN-13216)
   enzyme: 4-(L-γ-glutamylamino)butanoyl-[BtrI acyl-carrier protein] monooxygenase [Bacillus circulans], encoded by btrO (Q4H4E5); cofactors: FMN
15. a 4-(γ-L-glutamylamino)-(S)-2-hydroxy-butanoyl-[BtrI L-glutamyl-carrier protein] + ribostamycin => γ-L-glutamyl-butirosin B + a BtrI [glutamyl-carrier protein] + H+ (EC 2.3.2.19; RXN-13217)
   enzyme: ribostamycin:(S)-2-hydroxy-4-glutamyl-4-aminobutanoyl-[BtrI acyl-carrier protein] (S)-2-hydroxy-4-glutamyl-4-aminobutanoate transferase [Bacillus circulans], encoded by btrH (Q4H4E9)
   follows step 10
16. γ-L-glutamyl-butirosin B => butirosin B + 5-oxo-L-proline (EC 4.3.2.6; RXN-13218)
   enzyme: γ-L-glutamyl-butirosin B γ-glutamyl cyclotransferase [Bacillus circulans], encoded by btrG (Q4H4F0)
17. butirosin B => butirosin A (EC 5.1.3.-; RXN-13219)
   enzyme: butirocin epimerase, gene not recorded

Genes (29): btrC, neoC, kanC, kanB, btrR, neoB, btrN, neoD, btrM, kanF, kanN, btrD, neoL, btrQ, tacB, neoG, kanI, kacL, neoN, btrB, btrL, neoM, neoI, btrP, btrJ, btrK, btrO, btrH, btrG
